2 reactions in ModelSEED biochemistry, ordered through shared intermediates.

1. RXN-9365.c (rxn21349): H+ + 1-4-Dihydroxy-2-naphthoate + all-trans-tridecaprenyl diphosphate => CO2 + PPi + DMKH2-13. EC 2.5.1.74
2. RXN-9366.c (rxn25522): S-Adenosyl-L-methionine + DMKH2-13 <=> S-Adenosyl-homocysteine + H+ + MKH2-13. EC 2.1.1.163

The MetaCyc pathway above is menaquinol-13 biosynthesis.
Classes: Menaquinol Biosynthesis; Quinol and Quinone Biosynthesis; Cofactor, Prosthetic Group, Electron Carrier, and Vitamin Biosynthesis
Contained in: superpathway of menaquinol-13 biosynthesis